NrtR - Micrococcineae
Micrococcineae, RegPrecise 3

Biological process: NAD biosynthesis
Effector: Adenosine diphosphate ribose
Regulator family: NrtR
Regulator type: Transcription factor
Regulation mode: repressor
Genomes: Renibacterium salmoninarum ATCC 33209 (4 genes); Arthrobacter aurescens TC1 (8 genes); Arthrobacter sp. FB24 (5 genes); Kocuria rhizophila DC2201 (4 genes); Brachybacterium faecium DSM 4810 (5 genes); Arthrobacter chlorophenolicus A6 (5 genes); Beutenbergia cavernae DSM 12333 (5 genes)
Most common sites: TTAAAGTCAAAATGACTATAA, TTCTAGTCAACATGACTTTAA, TTATCGTCAACTTGACGATAA, TTATTGTCAAGATGACGATAA, TTATCGTCATCTTGACAATAA, TTATCGTCAAGTTGACGATAA

Regulated gene orthologs, most conserved first:
- nrtR (Nudix-related transcriptional regulator NrtR): 7 of 7 genomes (RSal33209_1516, AAur_2535, Arth_2561, KRH_00470, Bfae_03740, Achl_2298, Bcav_2777)
- nadA (Quinolinate synthetase (EC 4.1.99.-)): 7 of 7 genomes (RSal33209_1517, AAur_2534, Arth_2560, KRH_00460, Bfae_03750, Achl_2297, Bcav_2776)
- nadB (L-aspartate oxidase (EC 1.4.3.16)): 7 of 7 genomes (RSal33209_1518, AAur_2533, Arth_2559, KRH_00450, Bfae_03760, Achl_2296, Bcav_2775)
- nadC (Quinolinate phosphoribosyltransferase [decarboxylating] (EC 2.4.2.19)): 6 of 7 genomes (AAur_2532, Arth_2558, KRH_00440, Bfae_03770, Achl_2295, Bcav_2774)
- sufS (Cysteine desulfurase (EC 2.8.1.7)): 5 of 7 genomes (AAur_2531, Arth_2557, Bfae_03780, Achl_2294, Bcav_2773)
- nrtR2 (Nudix-related transcriptional regulator NrtR): 1 of 7 genomes (AAur_3478)
- PF01145 (band 7 protein): 1 of 7 genomes (AAur_3479)
- nadF (ATP-NAD kinase, PpnK-type): 1 of 7 genomes (AAur_3480)
